Butanoate metabolism in Bacillus subtilis (strain 168)

Class: Lipid metabolism

Member: Probable 3-hydroxybutyryl-CoA dehydrogenase, gene mmgB (BSU24160), UniProt P45856, EC 1.1.1.157
  (3S)-3-hydroxybutanoyl-CoA + NADP(+) = acetoacetyl-CoA + NADPH + H(+) [RHEA:16197]
